MNXR122895: reaction in the MetaNetX namespace

Reaction: 2 a reduced ferredoxin [iron-sulfur] cluster + 2 H(+) + 34a-Deoxy-rifamycin W + O2 = 2 an oxidized ferredoxin [iron-sulfur] cluster + Rifamycin W + H2O
Mass and charge balanced.
EC numbers: 1.14.15

The same reaction in each source database:
- MetaCyc RXN-9606: 34alpha-deoxy-rifamycin W + dioxygen + 2 a reduced ferredoxin [iron-sulfur] cluster + 2 H+ => rifamycin W + H2O + 2 an oxidized ferredoxin [iron-sulfur] cluster
